RIN3 (Ras and Rab interactor 3)
Signalling relations curated in SPIKE. Organism: Homo sapiens.

- Interacts with: FYN [PMID 17474147]; SRC [PMID 17474147]; GRB2 [PMID 17474147]; BIN1 (IP) [PMID 12972505]; PLCG1 [PMID 17474147]; NCK1 [PMID 17474147]; ABL1 [PMID 17474147]; CRK [PMID 17474147]